Target family: Connexins and Pannexins
Class: ion channel

Members:
- Cx23: GJE1 (gap junction protein epsilon 1)
- Cx25: GJB7 (gap junction protein beta 7)
- Cx26: GJB2 (gap junction protein beta 2)
- Cx30: GJB6 (gap junction protein beta 6)
- Cx30.2: GJC3 (gap junction protein gamma 3)
- Cx30.3: GJB4 (gap junction protein beta 4)
- Cx31: GJB3 (gap junction protein beta 3)
- Cx31.1: GJB5 (gap junction protein beta 5)
- Cx31.9: GJD3 (gap junction protein delta 3)
- Cx32: GJB1 (gap junction protein beta 1)
- Cx36: GJD2 (gap junction protein delta 2)
- Cx37: GJA4 (gap junction protein alpha 4)
- Cx40: GJA5 (gap junction protein alpha 5)
- Cx40.1: GJD4 (gap junction protein delta 4)
- Cx43: GJA1 (gap junction protein alpha 1)
- Cx45: GJC1 (gap junction protein gamma 1)
- Cx46: GJA3 (gap junction protein alpha 3)
- Cx47: GJC2 (gap junction protein gamma 2)
- Cx50: GJA8 (gap junction protein alpha 8)
- Cx59: GJA9 (gap junction protein alpha 9)
- Cx62: GJA10 (gap junction protein alpha 10)
- Px1: PANX1 (pannexin 1)
- Px2: PANX2 (pannexin 2)
- Px3: PANX3 (pannexin 3)